Protein: Flnc (filamin C, gamma)
Species: Mus musculus
Database: PhosphoSitePlus regulatory sites
Protein type: Cytoskeletal; Motility/polarity/chemotaxis
UniProt: Q8VHX6

Modified sites with a known effect (1):
- S2625 phosphorylation: SSSSRGAsYSSIPKF | function: protein stabilization | PMID 28028127
